Myristic Acid
Gallus gallus, Comparative Toxicogenomics Database, MeSH D019814

Effects on cell and tissue processes:
- [Thiram affects fatty acid metabolic process] which results in increased abundance of Myristic Acid, in Heart (PMID 36288636)
